References for The Candidalysin (CL) Family (TC 1.C.139)
========================================================

Russell, C.M., K.G. Schaefer, A. Dixson, A.L.H. Gray, R.J. Pyron, D.S. Alves, N. Moore, E.A. Conley, R.J. Schuck, T.A. White, T.D. Do, G.M. King, and F.N. Barrera. (2022). The virulence factor candidalysin polymerizes in solution to form membrane pores and damage epithelial cells. Elife 11:.